microRNA: hsa-miR-376b-3p
Species: Homo sapiens
Database: miRTarBase
Content: experimentally tested microRNA to target interactions; genes are those of the organism named

Repressed targets with strong evidence (4):
- ATG4C (autophagy related 4C cysteine peptidase): Immunoblot, Luciferase reporter assay, qRT-PCR, Western blot (site tgtCACTAGATTCTCTTCTATGTGatt, TCACTAGATTCTCTTCTATGTG); PMID 22248718
- BECN1 (beclin 1): Immunoblot, Luciferase reporter assay, qRT-PCR (site ctgAATGCCGACTCTGCTCTGTGTTaga); PMID 22248718
- HAS2 (hyaluronan synthase 2): Western blotting, qRT-PCR (site AUUUAACCUGUUAUUUCUAUGAA); PMID 37231239
- MEG3 (maternally expressed 3): Immunofluorescence, Immunohistochemistry (IHC), Luciferase reporter assay, qRT-PCR, Western blotting; PMID 31899875

Tested and not found to be a functional target (1):
- ACVR1C (activin A receptor type 1C): Luciferase reporter assay, Reporter assay;Western blot; PMID 21224400

Weak evidence from HITS-CLIP, PMID 23313552 (8):
- LEPROT (leptin receptor overlapping transcript)
- C1orf216 (chromosome 1 open reading frame 216)
- ZNF253 (zinc finger protein 253)
- GNAS (GNAS complex locus)
- CD164 (CD164 molecule)
- PDS5A (PDS5 cohesin associated factor A)
- NDUFS3 (NADH:ubiquinone oxidoreductase core subunit S3)
- ZNF594 (zinc finger protein 594)

Weak evidence from HITS-CLIP, PMID 23706177 (2):
- RS1 (retinoschisin 1)
- DCAF17 (DDB1 and CUL4 associated factor 17)

Weak evidence from HITS-CLIP, PMID 23824327 (10):
- B3GALT5 (beta-1,3-galactosyltransferase 5)
- CASTOR2 (cytosolic arginine sensor for mTORC1 subunit 2)
- CNTROB (centrobin, centriole duplication and spindle assembly protein)
- CXCR6 (C-X-C motif chemokine receptor 6)
- KCND3 (potassium voltage-gated channel subfamily D member 3)
- MYSM1 (Myb like, SWIRM and MPN domains 1)
- PGCKA1 (PDCD10 and GCKIII kinases associated 1)
- PIGM (phosphatidylinositol glycan anchor biosynthesis class M)
- RIMS2 (regulating synaptic membrane exocytosis 2)
- STON2 (stonin 2)

Weak evidence from HITS-CLIP, PMID 28735896 (1):
KIAA1671

Weak evidence from PAR-CLIP, PMID 20371350 (6):
FOXK1, HNRNPA0, LRRC58, PPM1A, ZNF567, ZNF791

Weak evidence from PAR-CLIP, PMID 21572407 (16):
GNAT1, WIPI2, HCFC2, ZNF780B, ZNF844, E2F3, ZNF266, UBE2D2, FOXG1, ZNF781, CD2AP, ZNF487, BTF3L4, ZNF439, BEND4, SLC35G2

Weak evidence from PAR-CLIP, PMID 22012620 (5):
CYP27C1 FGF2 MAD2L1 SHC3 ZNF699

Weak evidence from PAR-CLIP, PMID 22100165 (4):
- IL7 (interleukin 7)
- RPP14 (ribonuclease P/MRP subunit p14)
- SAMD8 (sterile alpha motif domain containing 8)
- ZNRF3 (zinc and ring finger 3)

Weak evidence from PAR-CLIP, PMID 22291592 (3):
MYRF ZNF736 ZNF169

Weak evidence from PAR-CLIP, PMID 23446348 (11):
- MRPL51 (mitochondrial ribosomal protein L51)
- SNRPB (small nuclear ribonucleoprotein polypeptides B and B1)
- SRRT (serrate, RNA effector molecule)
- TMEM245 (transmembrane protein 245)
- UBE2A (ubiquitin conjugating enzyme E2 A)
- WDR17 (WD repeat domain 17)
- YAF2 (YY1 associated factor 2)
- ZFHX3 (zinc finger homeobox 3)
- ZFP69B (ZFP69 zinc finger protein B)
- ZNF180 (zinc finger protein 180)
- ZNF440 (zinc finger protein 440)

Weak evidence from PAR-CLIP, PMID 23592263 (6):
- AMOTL2 (angiomotin like 2)
- COPA (coat protein complex I subunit alpha)
- ITGB8 (integrin subunit beta 8)
- SERINC3 (serine incorporator 3)
- ZNF281 (zinc finger protein 281)
- ZNF426 (zinc finger protein 426)

Weak evidence from PAR-CLIP, PMID 24398324 (4):
- DCTN5 (dynactin subunit 5)
- PARD6B (par-6 family cell polarity regulator beta)
- ZNF667 (zinc finger protein 667)
- ZNF669 (zinc finger protein 669)

Weak evidence from PAR-CLIP, PMID 26701625 (4):
POTEG, NIP7, ATG2A, POTEM

Weak evidence from PAR-CLIP, PMID 27292025 (1):
CASP8
